A drug

[Properties]
* Formula: C42H53NO15. HCl
* Exact mass: 847.3182
* Mol weight: 848.33
* Source: Streptomyces galilaeus

[Efficacy]
* Antineoplastic, Topoisomerase inhibitor

[Targets]
* TOP1
* TOP2

[Class]
* Antineoplastic
* DG01682  Anthracycline antineoplastic
* DG01529  Topoisomerase inhibitor

Name of this drug: Aclarubicin hydrochloride (JP19)
KEGG drug D01911
Also called: Aclacinon (TN)

[Classification]
* Anatomical Therapeutic Chemical (ATC) classification > L ANTINEOPLASTIC AND IMMUNOMODULATING AGENTS > L01 ANTINEOPLASTIC AGENTS > L01D CYTOTOXIC ANTIBIOTICS AND RELATED SUBSTANCES > L01DB Anthracyclines and related substances > L01DB04 Aclarubicin
* Therapeutic category of drugs in Japan > 4  Agents affecting cellular function > 42  Antineoplastics > 423  Antibiotics > 4235  Anthracycline antibiotics
* Drug groups > Antineoplastic > DG01682  Anthracycline antineoplastic > DG00699  Aclarubicin
* Drug groups > Antineoplastic > DG01529  Topoisomerase inhibitor > DG00699  Aclarubicin
* Target-based classification of drugs > Enzymes > Isomerases (EC5) > DNA topoisomerase > TOP1
* Target-based classification of drugs > Enzymes > Isomerases (EC5) > DNA topoisomerase > TOP2
* Drugs listed in the Japanese Pharmacopoeia > Chemicals

[Comment]
* Therapeutic category: 4235
* ATC code: L01DB04
* Chemical structure group: DG00699
* Product (DG00699): D01911<JP>

[Cross-references]
* CAS: 75443-99-1
* PubChem: 7848973
* ChEBI: 31171
* LigandBox: D01911
* J-GLOBAL: J327.418G
